P2RX5
Organism: Homo sapiens
Identifier: Q93086
Protein name: P2X purinoceptor 5

Regulation collected from pathway and interaction resources:
hsa-miR-381 targets the mRNA of P2RX5 [miRTarBase; PMID 26677080]

Intercellular roles and location: intracellular, ion channel, plasma membrane, receptor, transmembrane, transmembrane predicted, transporter